Pathway figure: Biosynthetic pathway of wall teichoic acid of S
Paper: Anti-Infectious Agents against MRSA. Nobuhiro Koyama, et al. Molecules. 2013 Jan;18(1):204-224. PMC6269750, F10

Caption: Biosynthetic pathway of wall teichoic acid of S. aureus. The inhibition site of new inhibitors (1835F03 and targocil) is shown here.
